(7R,11S,16S)-7-hydroxy-ent-kauran-11,16-epoxy-19-oyl-CoA (cpd47039) in ModelSEED biochemistry

formula C41H60N7O19P3S, charge -4, mass 1079.942; SMILES CC(C)(COP(=O)([O-])OP(=O)([O-])OC[C@H]1O[C@@H](n2cnc3c(N)ncnc32)[C@H](O)[C@@H]1OP(=O)([O-])[O-])[C@@H](O)C(=O)NCCC(=O)NCCSC(=O)C1(C)CCC[C@]2(C)[C@@H]1C[C@@H](O)[C@@]13C[C@H]4C(C[C@@H]21)OC4(C)C3; InChIKey ILDFXXRXJIGPIV-SMNVLWMESA-J

MetaCyc CPD-23578

Formed in:
- CoA + (7R,11S,16S)-7-hydroxy-ent-kauran-11,16-epoxy-19-oyl-AMP <=> AMP + H+ + (7R,11S,16S)-7-hydroxy-ent-kauran-11,16-epoxy-19-oyl-CoA (rxn60463)
Consumed in:
- Acceptor + (7R,11S,16S)-7-hydroxy-ent-kauran-11,16-epoxy-19-oyl-CoA <=> Donor-H2 + (4S)-homoplatensicyl-CoA (rxn57046)